Organism: Homo sapiens

Regulation collected from pathway and interaction resources:
- CDK1 (Cyclin-dependent kinase 1) inhibits [this gene product] [HINT, HPRD, PhosphoSite, REACH, RLIMS-P, SIGNOR, Sparser, dbPTM, iPTMnet, phosphoELM; PMID 20935635, 21123648, 21131960, 21135039, 25800736, 21659531, 23241245, 26552009, 27653691, 27716745, 33593912, 34381492, 22187039, 22964433, 23438432, 23526793, 23549878, 25038756, 25334066, 25431950, 25691891, 25841987, 27941792, 29576612, 30093632, 31874209, 32537408, 32873321, 33247371, 33408782, 33519211, 34067359]
- CDK2 (Cyclin-dependent kinase 2) activates [this gene product] [NetworKIN, PhosphoSite, REACH, RLIMS-P, SIGNOR, Sparser, dbPTM, iPTMnet; PMID 17570479, 26279746, 32368395, 23241245, 25800736, 27863310, 29576612, 31704972, 33247371, 33308321, 33519211, 20935635]
- AKT1 (RAC-alpha serine/threonine-protein kinase) inhibits [this gene product] [HPRD, HPRD-phos, PhosphoPoint, PhosphoSite, REACH, SIGNOR, Sparser, dbPTM, iPTMnet, phosphoELM; PMID 16224021, 26517694, 34230470, 34943970, 22391560, 23241245, 24526064, 29864144, 30736855, 33615636, 34349243]
- JAK2 (Tyrosine-protein kinase JAK2) inhibits [this gene product] [PhosphoSite, REACH, SIGNOR, Sparser, iPTMnet; PMID 24469040, 25038756, 27468692, 27494834, 30159126, 33732505, 33849069]
- JAK3 (Tyrosine-protein kinase JAK3) activates [this gene product] [PhosphoSite, REACH, SIGNOR, Sparser; PMID 27297789, 32631994, 28868240, 29556394, 33327550]
- MAPK14 (Mitogen-activated protein kinase 14) activates (majority of sources) or inhibits [this gene product] [NetworKIN, PhosphoSite, SIGNOR, Sparser, iPTMnet; PMID 17570479, 27494834, 28067271, 30022044, 21902831]
- GSK3B (Glycogen synthase kinase-3 beta) inhibits [this gene product] [PhosphoSite, REACH, RLIMS-P, SIGNOR, Sparser, iPTMnet; PMID 20887952, 34685528, 27494834]
- MELK (Maternal embryonic leucine zipper kinase) activates [this gene product] [PhosphoSite, REACH, SIGNOR, Sparser; PMID 31434700, 31752930, 33308321]
- E2F1 (Transcription factor E2F1) activates [this gene product] [ACSN, SPIKE; PMID 14532106, 18319725]
- E2F2 (Transcription factor E2F2) activates [this gene product] [ACSN, SPIKE; PMID 14532106, 18319725]
- E2F3 (Transcription factor E2F3) activates [this gene product] [ACSN, SPIKE; PMID 14532106, 18319725]
- E2F4 (Transcription factor E2F4) inhibits [this gene product] [ACSN, SPIKE; PMID 14532106, 18319725]
- PJA1 (E3 ubiquitin-protein ligase Praja-1) inhibits [this gene product] [BioGRID, SIGNOR; PMID 23688634, 28067271]
- PRKAA1 (5'-AMP-activated protein kinase catalytic subunit alpha-1) acts on [this gene product] [PhosphoSite; PMID 29351847, 34775498]
- ATM (Serine-protein kinase ATM) inhibits [this gene product] [PhosphoSite, SIGNOR, iPTMnet; PMID 24162653]
- BTRC (F-box/WD repeat-containing protein 1A) inhibits [this gene product] [SIGNOR; PMID 24469040]
- CDK20 (Cyclin-dependent kinase 20) activates [this gene product] [SIGNOR; PMID 25500144]
- PPP1R8 (Nuclear inhibitor of protein phosphatase 1) activates [this gene product] [SIGNOR; PMID 23241245]
- USP36 (Ubiquitin carboxyl-terminal hydrolase 36) activates [this gene product] [SIGNOR; PMID 31434700]
- ZDHHC5 (Palmitoyltransferase ZDHHC5) inhibits [this gene product] [SIGNOR; PMID 28775165]
- Signalling regulators without a cited paper, each activates [this gene product]: MYC [Wang]
- Signalling regulators without a cited paper, each acts on [this gene product]: PRKCI [PhosphoSite]
- Signalling regulators without a cited paper, each inhibits [this gene product]: TP53 [Wang]
- TP53 (Cellular tumor antigen p53) activates or inhibits [this gene product] [ExTRI, GEREDB, RegNetwork, TFactS, TRED, TRRUST, DoRothEA confidence A; PMID 15208672, 21165554]
- AR (Androgen receptor) regulates transcription of [this gene product] [HTRIdb; PMID 20610535]
- CREBBP (Histone lysine acetyltransferase CREBBP) induces transcription of [this gene product] [TRRUST; PMID 25088689]
- ELK1 (ETS domain-containing protein Elk-1) induces transcription of [this gene product] [TRRUST, DoRothEA confidence D; PMID 22222375]
- EP300 (Histone acetyltransferase p300) induces transcription of [this gene product] [ENCODE-distal, TRRUST; PMID 25088689]
- ERG (Transcriptional regulator ERG) induces transcription of [this gene product] [IntAct, SIGNOR, DoRothEA confidence D; PMID 25277175]
- FOSL1 (Fos-related antigen 1) induces transcription of [this gene product] [TRRUST, DoRothEA confidence D; PMID 23116973]
- FOXP3 (Forkhead box protein P3) regulates transcription of [this gene product] [HTRIdb; PMID 20554955]
- JUN (Transcription factor Jun) induces transcription of [this gene product] [TRRUST, DoRothEA confidence D; PMID 23116973]
- NFIB (Nuclear factor 1 B-type) represses transcription of [this gene product] [ExTRI, SIGNOR; PMID 24553933]
- SIRT1 (NAD-dependent protein deacetylase sirtuin-1) represses transcription of [this gene product] [TRRUST; PMID 21703114]
- STAT3 (Signal transducer and activator of transcription 3) induces transcription of [this gene product] [ExTRI, NTNU.Curated; PMID 23424038]
- hsa-miR-101-3p targets the mRNA of [this gene product] [miR2Disease, miRTarBase, miRecords, ncRDeathDB; PMID 14697198, 19008416, 19043531, 19258506, 19625769, 20478051, 21368858, 21932133, 22450781, 23557329, 23962556, 24211736, 26718325, 27620004, 27966775, 32047553, 34859108, 21270667, 24211739, 25153722]
- hsa-miR-26a-5p targets the mRNA of [this gene product] [miR2Disease, miRTarBase, miRecords; PMID 18713946, 20478051, 20952513, 21199804, 21368858, 21829663, 23599767, 25611389, 26587974, 26733151, 26781064, 28214878]
- hsa-miR-138-5p targets the mRNA of [this gene product] [miRTarBase; PMID 21770894, 23343715, 23707559, 25339353, 27019355, 27266699, 35505294, 36071871]
- hsa-miR-214 targets the mRNA of [this gene product] [miR2Disease, miRTarBase; PMID 19818710, 21828058, 22962603, 23727574, 25085702]
- hsa-miR-124-3p targets the mRNA of [this gene product] [miRTarBase; PMID 21672940, 23404119, 24658854, 34007334]
- hsa-miR-101* targets the mRNA of [this gene product] [ncRDeathDB; PMID 21270667, 24211739, 25153722]
- hsa-miR-144-3p targets the mRNA of [this gene product] [miRTarBase; PMID 23815091, 33233721]
- hsa-miR-98 targets the mRNA of [this gene product] [miRTarBase; PMID 21368858, 27890434]
- hsa-let-7a targets the mRNA of [this gene product] [miRTarBase; PMID 22972404]
- hsa-let-7e-5p targets the mRNA of [this gene product] [miRTarBase; PMID 24100610]
- hsa-miR-137-3p targets the mRNA of [this gene product] [ncRDeathDB; PMID 25505154]
- hsa-miR-143 targets the mRNA of [this gene product] [miRTarBase; PMID 33589600]
- hsa-miR-145 targets the mRNA of [this gene product] [miRTarBase; PMID 33589600]
- hsa-miR-150-3p targets the mRNA of [this gene product] [miRTarBase; PMID 34811354]
- hsa-miR-185 targets the mRNA of [this gene product] [miRTarBase; PMID 23846337]
- hsa-miR-200a-3p targets the mRNA of [this gene product] [miRTarBase; PMID 25595591]
- hsa-miR-200b-3p targets the mRNA of [this gene product] [miRTarBase; PMID 25595591]
- hsa-miR-205-3p targets the mRNA of [this gene product] [ncRDeathDB; PMID 25341040]
- hsa-miR-205-5p targets the mRNA of [this gene product] [ncRDeathDB; PMID 25341040]
- hsa-miR-206 targets the mRNA of [this gene product] [miRTarBase; PMID 24452597]
- hsa-miR-25-3p targets the mRNA of [this gene product] [miRTarBase; PMID 22399519]
- hsa-miR-26b-5p targets the mRNA of [this gene product] [miRTarBase; PMID 24815696]
- hsa-miR-30b-5p targets the mRNA of [this gene product] [miRTarBase; PMID 37698037]
- hsa-miR-30d-5p targets the mRNA of [this gene product] [miRTarBase; PMID 22399519]
- hsa-miR-31 targets the mRNA of [this gene product] [ncRDeathDB; PMID 25341040]
- hsa-miR-31* targets the mRNA of [this gene product] [ncRDeathDB; PMID 25341040]
- hsa-miR-340-5p targets the mRNA of [this gene product] [miRTarBase; PMID 33589600]
- hsa-miR-340;hsa-miR-340* targets the mRNA of [this gene product] [miRTarBase; PMID 26656176]
- hsa-miR-3613-3p targets the mRNA of [this gene product] [miRTarBase; PMID 33330073]
- hsa-miR-429 targets the mRNA of [this gene product] [miRTarBase; PMID 25595591]
- hsa-miR-506 targets the mRNA of [this gene product] [miRTarBase; PMID 34288823]
- hsa-miR-562 targets the mRNA of [this gene product] [miRTarBase; PMID 32002028]
- hsa-miR-708 targets the mRNA of [this gene product] [miRTarBase, ncRDeathDB; PMID 23754151]
- hsa-miR-708* targets the mRNA of [this gene product] [ncRDeathDB; PMID 23754151]
- Small molecules without a cited paper, each acts on [this gene product]: 66558664 [CancerDrugsDB]
- HOTAIR acts on [this gene product] [LncRNADisease, lncrnadb, ncRDeathDB; PMID 19015002, 21123648, 21936910, 17604720, 22614017]
- HEIH acts on [this gene product] [LncRNADisease; PMID 21769904]
- MALAT1 acts on [this gene product] [ncRDeathDB; PMID 25600645]
- SPRY4-IT1 acts on [this gene product] [ncRDeathDB; PMID 24967960]
- Xist acts on [this gene product] [lncrnadb; PMID 21172659]
- Phosphorylation at Ser21 by AKT1 [HPRD, KEA, PhosphoSite, REACH, SIGNOR, Sparser, dbPTM, phosphoELM; PMID 16224021, 22391560, 23241245, 24526064, 29864144, 30736855, 33615636, 34349243]
- Phosphorylation at Ser220 by MELK [PhosphoSite, REACH, SIGNOR, Sparser; PMID 31752930, 33308321, 31434700]
- Deubiquitination at Lys222 by USP36 [SIGNOR; PMID 31434700]
- Phosphorylation at Tyr244 by JAK3 [PhosphoSite, REACH, SIGNOR, Sparser; PMID 28868240, 29556394, 33327550]
- Phosphorylation at Thr311 by PRKAA1 [PhosphoSite]
- Phosphorylation at Thr345 by CDK1 [PhosphoSite, REACH, RLIMS-P, SIGNOR, Sparser, dbPTM; PMID 21123648, 21659531, 23549878, 25334066, 25800736, 29576612, 30093632, 32873321, 33519211, 20935635]; CDK2 [PhosphoSite, REACH, RLIMS-P, SIGNOR, Sparser, dbPTM; PMID 21123648, 21659531, 23549878, 25334066, 25800736, 29576612, 30093632, 32873321, 33519211, 20935635]; PRKCI [PhosphoSite]
- Phosphorylation at Thr350 by CDK1 [PhosphoSite]; CDK2 [PhosphoSite]
- Phosphorylation at Ser363 by GSK3B [PhosphoSite, REACH, RLIMS-P, SIGNOR, Sparser; PMID 27494834]
- Phosphorylation at Thr367 by MAPK14 [PhosphoSite, SIGNOR, Sparser; PMID 27494834, 28067271, 30022044]; GSK3B [PhosphoSite, REACH, RLIMS-P, SIGNOR, Sparser; PMID 27494834]
- Phosphorylation at Thr416 by CDK2 [PhosphoSite, REACH, RLIMS-P, SIGNOR, Sparser; PMID 23241245, 26279746, 27863310, 31704972, 33247371, 33308321]
- Phosphorylation at Thr487 by CDK1 [PhosphoSite, REACH, RLIMS-P, SIGNOR, Sparser; PMID 21123648, 21131960, 21659531, 22187039, 22964433, 23438432, 23526793, 25038756, 25691891, 25800736, 25841987, 27941792, 30093632, 31874209, 32537408, 32873321, 33247371, 33408782, 33519211, 33593912, 34067359]; PRKCI [PhosphoSite]
- Phosphorylation at Thr492 by CDK1 [HPRD, PhosphoSite, phosphoELM]
- Phosphorylation at Tyr641 by JAK2 [PhosphoSite, REACH, SIGNOR, Sparser; PMID 24469040, 25038756, 27468692, 27494834, 30159126, 33732505, 33849069]
- Phosphorylation at Tyr646 by JAK2 [PhosphoSite]
- Phosphorylation at Ser690 by PRKCI [PhosphoSite]
- Phosphorylation at Ser729 by ATM [SIGNOR; PMID 24162653]
- Phosphorylation at Ser734 by ATM [PhosphoSite]
- Binding partners, no direction known: AEBP2 [HINT, InnateDB; PMID 29348366, 33479123, 33961781, 34591612, 37733873, 24457600]; ATP1A1 [HPRD, SPIKE; PMID 16169070]; ATRX [HINT, HPRD, Lit-BM-17; PMID 25417162, 9499421]; CCDC85B [HPRD, SPIKE; PMID 16189514]; DNMT1 [HINT, HPRD, IntAct, SPIKE; PMID 16357870, 22094255, 17145710]; DNMT3A [HINT, HPRD, IntAct, SPIKE; PMID 16357870, 24074865, 17145710]; DNMT3B [HINT, HPRD, IntAct, SPIKE; PMID 16357870, 22094255, 24074865, 27728808, 17145710]; E2F6 [BioGRID, HPRD, InnateDB; PMID 16565076, 15536069]; EED [BioGRID, HINT, HPRD, HuRI, InnateDB, IntAct, Lit-BM-17; PMID 16314526, 17937919, 15225548, 21078963, 21123648, 22094255, 22439931, 22897849, 23280602, 24457600, 26496610, 27121947, 27739677, 27992714, 28072869, 28092155, 28111304, 28135235, 29348366, 32631994, 33479123, 33961781, 34591612, 35352560, 37733873, 9584197, 9584199, 9742080, 10581039, 15536069, 11158321, 15385962, 15882624, 18285464, 18931660, 19026780, 19026781, 20075857, 21135039, 21190999, 23624935, 24320048, 27705803]; EWSR1 [InnateDB, Lit-BM-17; PMID 24457600, 20211142]; GTF3C1 [HPRD, SPIKE; PMID 16169070]; H3-4 [BioGRID, HINT; PMID 21078963, 21190999, 24457600]; HDAC1 [HPRD, SPIKE; PMID 10581039, 16189514]; JARID2 [HINT, InnateDB; PMID 20075857, 20123894, 26496610, 27121947, 27739677, 29348366, 33479123, 33961781, 34591612, 24457600]; KLHDC2 [HPRD, SPIKE; PMID 16169070]; MTF2 [HINT, InnateDB; PMID 33961781, 34591612, 24457600]; NINL [HPRD, SPIKE; PMID 16169070]; PHF1 [BioGRID, HINT, HPRD, InnateDB, IntAct, Lit-BM-17, SPIKE; PMID 11571280, 23142980, 26496610, 33961781, 34591612, 24457600, 18285464, 18385154, 23273982, 27705803, 16189514]; PHF19 [HINT, InnateDB; PMID 33961781, 34591612, 24457600]; PIN4 [HPRD, SPIKE; PMID 16169070]; POLA2 [HPRD, SPIKE; PMID 16169070]; PSMB6 [HPRD, SPIKE; PMID 16169070]; RBBP4 [HINT, InnateDB; PMID 21123648, 29348366, 33479123, 33961781, 35271311, 37733873, 24457600]; RBBP7 [HINT, InnateDB; PMID 26496610, 33961781, 24457600]; RPN2 [HPRD, SPIKE; PMID 16169070]; SKIC8 [HPRD, SPIKE; PMID 16169070]; SMS [HPRD, SPIKE; PMID 16169070]; SUZ12 [BioGRID, HINT, HPRD, InnateDB, IntAct; PMID 26130719, 19734898, 20075857, 20543829, 21123648, 22439931, 23079660, 23684459, 24183680, 26496610, 27121947, 27728805, 27739677, 29348366, 33211010, 33479123, 33961781, 34591612, 35013218, 35016035, 37553330, 37733873, 16224021, 24457600]; TRIM28 [BioGRID, InnateDB; PMID 32956422, 24457600]; USP7 [BioGRID, HINT; PMID 37249558, 20800574, 31866294, 33849069]
- Binding partners, no direction known: VAV1 [HPRD, Lit-BM-17, SPIKE; PMID 10780782, 8649418, 15882624, 16189514]; WSB2 [HPRD, SPIKE; PMID 16169070]

Intercellular roles and location: intracellular, receptor
SIGNOR pathways: Acute Myeloid Leukemia; Prostate Cancer

Target: EZH2
Identifier: Q15910
Protein name: Histone-lysine N-methyltransferase EZH2